Reaction: 5-guanidino-2-oxopentanoate + Reduced acceptor + NH4(+) = D-arginine + Acceptor + H2O
Not balanced or not checked.
Compounds:
- 5-guanidino-2-oxopentanoate (MNXM1037; chebi:58489), C6H11N3O3, charge 0, SMILES NC(=[NH2+])NCCCC(=O)C(=O)[O-]
- Reduced acceptor (MNXM1102419; keggC:C00030)
- NH4(+) (MNXM729302; chebi:28938), H4N, charge 1, SMILES [H][N+]([H])([H])[H]
- D-arginine (MNXM1552; chebi:32689), C6H15N4O2, charge 1, SMILES NC(=[NH2+])NCCC[C@@H]([NH3+])C(=O)[O-]
- Acceptor (MNXM8975; keggC:C00028)
- H2O (WATER; mnx:WATER), H2O, charge 0, SMILES [H]O[H]

The same reaction in each source database:
- KEGG: D-Arginine + Acceptor + H2O <=> 5-Guanidino-2-oxopentanoate + Ammonia + Reduced acceptor

Names: D-arginine:acceptor oxidoreductase (deaminating); D-arginine dehydrogenase
EC numbers: 1.4.99.6 (D-arginine dehydrogenase)
Source identifiers: KEGG R11018
MetaNetX MNXR114322
